Polystyrenes (part 1 of 3)
Homo sapiens, Comparative Toxicogenomics Database, MeSH D011137

Polystyrenes results in increased expression of mRNA:
- ANGPTL4, ANKRD11, AREG, ATF3, BIRC3, CXCL1, CXCL8, DDIT3, DDIT4, DNAJB9, ERRFI1, FICD, FKBP14, HERPUD1, HMOX1, HSPA6, ICAM1, IL1A, IL1B, IL33R, IL6, NFIL3, RCAN1, RNA5SP295, SAT1, SDF2L1, SESN2, SLFN11, TNFAIP3, TRIB3, ZFAND2A (PMID 25102311)
- MYC, TGFB1 (PMID 26585375)

Polystyrenes analog results in increased expression of mRNA:
- ALDH1L2, AREG, ATF3, BIRC3, CCL20, CXCL1, CXCL2, CXCL8, DDIT3, DNAJB9, FOS, HERPUD1, ICAM1, IL1A, IL1B, IL33R, IL6, KRTAP4-11, KRTAP4-7, KRTAP4-8, LURAP1L, MMP10, NFIL3, PPP1R15A, SAT1, SERPINB2, TNFAIP3, TRAF1 (PMID 25102311)

Polystyrenes results in decreased expression of mRNA:
- ACVRL1, DIXDC1, EDN1, EEIG2, EYS, FAM111B, ID1, INSIG1, LDLR, LIPK, RNA5SP451, SCARNA9L, SERTAD4, SKP2, SLC9B1, TRG-TCC5-1, TSPAN12, WDR74, WEE1 (PMID 25102311)
- MKI67, NFKB1 (PMID 26585375)
- COL1A1 (PMID 11216681)

Polystyrenes analog results in decreased expression of mRNA:
- ACVRL1, APLN, DHCR24, DIXDC1, E2F8, EDN1, EEIG2, ERCC6L, FAM111B, FAM217B, GIMAP4, HMGCR, ID1, SERTAD4, SKP2, FAABTP (PMID 25102311)

Polystyrenes analog results in decreased expression of protein:
- BCL2, FIS1, MFN1, MFN2, OPA1, PPARGC1A (PMID 37084995)
- CDH2, ITGA1, ITGA5, MIF (PMID 39580066)

Polystyrenes analog results in increased expression of protein:
- BAX, CASP3, CASP9, CYCS, HMOX1, SOD1 (PMID 37084995)
- CDH1 (PMID 39580066)

Polystyrenes analog results in increased secretion of protein:
- CXCL8, IL6 (PMID 25102311)

Polystyrenes results in increased secretion of protein:
- CXCL8, IL6 (PMID 25102311)

Polystyrenes analog results in decreased activity of protein:
- MMP2 (PMID 39580066)

Polystyrenes results in increased expression of protein:
- SGK1 (PMID 38381479)

Interactions in context:
- ferrostatin-1 inhibits the reaction [[Polystyrenes results in increased abundance of Microplastics] which results in increased expression of ACSL4 mRNA] (PMID 39532264)
- [Polystyrenes results in increased abundance of Microplastics] which results in increased expression of ACSL4 mRNA (PMID 39532264)
- [Polystyrenes results in increased abundance of Microplastics] which results in increased expression of ACTA2 protein (PMID 39532264)
- [Polystyrenes results in increased abundance of Microplastics] which affects the expression of AKNA mRNA (PMID 38100851)
- Polystyrenes promotes the reaction [homosalate results in increased expression of AREG mRNA] (PMID 38381479)
- [Polystyrenes results in increased abundance of Microplastics] which results in decreased expression of ARRDC4 mRNA (PMID 38100851)
- [Polystyrenes results in increased abundance of Microplastics] which results in decreased expression of ASPM mRNA (PMID 38100851)
- 3-(2,4-dichloro-5-methoxyphenyl)-2-sulfanyl-4(3H)-quinazolinone inhibits the reaction [Polystyrenes analog results in increased expression of BAX protein] (PMID 37084995)
- Acetylcysteine inhibits the reaction [Polystyrenes analog results in increased expression of BAX protein] (PMID 37084995)
- DNM1L protein promotes the reaction [Polystyrenes analog results in increased expression of BAX protein] (PMID 37084995)
- [Microplastics results in increased abundance of Polystyrenes] which results in increased expression of BAX mRNA (PMID 38799687)
- [Polystyrenes results in increased abundance of Particulate Matter] which results in increased expression of BAX protein (PMID 31756791)
- 3-(2,4-dichloro-5-methoxyphenyl)-2-sulfanyl-4(3H)-quinazolinone inhibits the reaction [Polystyrenes analog results in decreased expression of BCL2 protein] (PMID 37084995)
- Acetylcysteine inhibits the reaction [Polystyrenes analog results in decreased expression of BCL2 protein] (PMID 37084995)
- DNM1L protein promotes the reaction [Polystyrenes analog results in decreased expression of BCL2 protein] (PMID 37084995)
- [Microplastics results in increased abundance of Polystyrenes] which affects the expression of BCL2 mRNA (PMID 38799687)
- [Microplastics results in increased abundance of Polystyrenes] which results in increased expression of BCL2 protein (PMID 38799687)
- Polystyrenes promotes the reaction [homosalate results in increased expression of BHLHE40 mRNA] (PMID 38381479)
- [homosalate co-treated with Polystyrenes] results in increased expression of BIRC2 mRNA (PMID 38381479)
- [homosalate co-treated with Polystyrenes] results in decreased expression of CAPNS1 mRNA (PMID 38381479)
- [Microplastics results in increased abundance of Polystyrenes] which results in increased expression of and results in increased cleavage of CASP1 protein (PMID 39087870)
- [Microplastics results in increased abundance of Polystyrenes] which results in increased expression of CASP1 mRNA (PMID 39087870)
- NLRP3 protein affects the reaction [[Microplastics results in increased abundance of Polystyrenes] which results in increased expression of and results in increased cleavage of CASP1 protein] (PMID 39087870)
- NLRP3 protein affects the reaction [[Microplastics results in increased abundance of Polystyrenes] which results in increased expression of CASP1 mRNA] (PMID 39087870)
- 3-(2,4-dichloro-5-methoxyphenyl)-2-sulfanyl-4(3H)-quinazolinone inhibits the reaction [Polystyrenes analog results in increased expression of CASP3 protein] (PMID 37084995)
- Acetylcysteine inhibits the reaction [Polystyrenes analog results in increased expression of CASP3 protein] (PMID 37084995)
- DNM1L protein promotes the reaction [Polystyrenes analog results in increased expression of CASP3 protein] (PMID 37084995)
- [Microplastics results in increased abundance of Polystyrenes] which results in decreased expression of and results in increased cleavage of CASP3 protein (PMID 38799687)
- [Microplastics results in increased abundance of Polystyrenes] which results in increased expression of CASP3 mRNA (PMID 38799687)
- [Polystyrenes results in increased abundance of Particulate Matter] which results in increased expression of CASP3 protein (PMID 31756791)
- [Polystyrenes results in increased abundance of Particulate Matter] which results in increased expression of CASP8 protein (PMID 31756791)
- 3-(2,4-dichloro-5-methoxyphenyl)-2-sulfanyl-4(3H)-quinazolinone inhibits the reaction [Polystyrenes analog results in increased expression of CASP9 protein] (PMID 37084995)
- Acetylcysteine inhibits the reaction [Polystyrenes analog results in increased expression of CASP9 protein] (PMID 37084995)
- DNM1L protein promotes the reaction [Polystyrenes analog results in increased expression of CASP9 protein] (PMID 37084995)
- [Polystyrenes results in increased abundance of Particulate Matter] which results in increased expression of CASP9 protein (PMID 31756791)
- [Microplastics results in increased abundance of Polystyrenes] which results in increased expression of CAT mRNA (PMID 38799687)
- [Polystyrenes results in increased abundance of Particulate Matter] which results in increased expression of CCND1 mRNA (PMID 31756791)
- [Polystyrenes results in increased abundance of Particulate Matter] which results in increased expression of CCND3 protein (PMID 31756791)
- [Polystyrenes results in increased abundance of Particulate Matter] which results in increased expression of CCNE1 mRNA (PMID 31756791)
- [Polystyrenes results in increased abundance of Particulate Matter] which results in increased expression of CCNE1 protein (PMID 31756791)
- [Polystyrenes results in increased abundance of Microplastics] which results in decreased expression of CDCA3 mRNA (PMID 38100851)
- ICG 001 inhibits the reaction [[Microplastics results in increased abundance of Polystyrenes analog] which results in decreased expression of CDH1 protein] (PMID 39053876)
- ICG 001 inhibits the reaction [[Microplastics results in increased abundance of Polystyrenes] which results in decreased expression of CDH1 protein] (PMID 39053876)
- [Microplastics results in increased abundance of Polystyrenes analog] which results in decreased expression of CDH1 protein (PMID 39053876)
- [Microplastics results in increased abundance of Polystyrenes] which results in decreased expression of CDH1 protein (PMID 39053876)
- [Microplastics results in increased abundance of Polystyrenes analog] which results in increased expression of CDKN1A protein (PMID 39053876)
- [Microplastics results in increased abundance of Polystyrenes] which results in increased expression of CDKN1A mRNA (PMID 38799687)
- [Microplastics results in increased abundance of Polystyrenes] which results in increased expression of CDKN1A protein (PMID 38799687)
- [Polystyrenes results in increased abundance of Microplastics] which results in decreased expression of CENPE mRNA (PMID 38100851)
- [homosalate co-treated with Polystyrenes] results in increased expression of CEP295 mRNA (PMID 38381479)
- ferrostatin-1 inhibits the reaction [[Polystyrenes results in increased abundance of Microplastics] which results in increased expression of CTGF mRNA] (PMID 39532264)
- [Polystyrenes results in increased abundance of Microplastics] which results in increased expression of CTGF mRNA (PMID 39532264)
- [Microplastics results in increased abundance of Polystyrenes analog] which results in increased expression of CTNNB1 protein (PMID 39053876)
- [Microplastics results in increased abundance of Polystyrenes] which results in increased expression of CTNNB1 protein (PMID 39053876)
- [methyl-beta-cyclodextrin results in decreased abundance of Cholesterol] inhibits the reaction [Polystyrenes inhibits the reaction [TNF protein results in increased expression of CXCL8 mRNA]] (PMID 23274767)
- [Microplastics results in increased abundance of Polystyrenes] which results in increased expression of CXCL8 mRNA (PMID 38799687)
- [Microplastics results in increased abundance of Polystyrenes] which results in increased secretion of CXCL8 protein (PMID 38799687)
- Polystyrenes inhibits the reaction [TNF protein results in decreased expression of CXCL8 mRNA] (PMID 23274767)
- Polystyrenes inhibits the reaction [TNF protein results in increased expression of CXCL8 protein] (PMID 23274767)
- [Polystyrenes results in increased abundance of Particulate Matter] which results in increased expression of CXCL8 mRNA (PMID 31756791)
- 3-(2,4-dichloro-5-methoxyphenyl)-2-sulfanyl-4(3H)-quinazolinone inhibits the reaction [Polystyrenes analog results in increased expression of CYCS protein] (PMID 37084995)
- Acetylcysteine inhibits the reaction [Polystyrenes analog results in increased expression of CYCS protein] (PMID 37084995)
- [[Polystyrenes results in increased abundance of Microplastics] which co-treated with sodium arsenite] results in increased expression of CYP24A1 mRNA (PMID 38100851)
- [[Polystyrenes results in increased abundance of Microplastics] which co-treated with sodium arsenite] results in increased expression of CYP26B1 mRNA (PMID 38100851)
- 3-(2,4-dichloro-5-methoxyphenyl)-2-sulfanyl-4(3H)-quinazolinone inhibits the reaction [Polystyrenes analog results in increased expression of and results in increased phosphorylation of DNM1L protein] (PMID 37084995)
- Acetylcysteine inhibits the reaction [Polystyrenes analog results in increased expression of and results in increased phosphorylation of DNM1L protein] (PMID 37084995)
- DNM1L protein promotes the reaction [Polystyrenes analog results in increased expression of HMOX1 protein] (PMID 37084995)
- Polystyrenes analog results in increased expression of and results in increased phosphorylation of DNM1L protein (PMID 37084995)
- [homosalate co-treated with Polystyrenes] results in increased expression of DPYSL2 mRNA (PMID 38381479)
- [Polystyrenes results in increased abundance of Microplastics] which results in decreased expression of EPN3 mRNA (PMID 38100851)
- [Polystyrenes results in increased abundance of Microplastics] which affects the expression of ERO1B mRNA (PMID 38100851)
- Polystyrenes promotes the reaction [homosalate results in increased expression of ESR1 mRNA] (PMID 38381479)
- [Polystyrenes results in increased abundance of Microplastics] which results in decreased expression of FAM83D mRNA (PMID 38100851)
- 3-(2,4-dichloro-5-methoxyphenyl)-2-sulfanyl-4(3H)-quinazolinone inhibits the reaction [Polystyrenes analog results in decreased expression of FIS1 protein] (PMID 37084995)
- Acetylcysteine inhibits the reaction [Polystyrenes analog results in decreased expression of FIS1 protein] (PMID 37084995)
- ferrostatin-1 inhibits the reaction [[Polystyrenes results in increased abundance of Microplastics] which results in increased expression of FN1 protein] (PMID 39532264)
- [Polystyrenes results in increased abundance of Microplastics] which results in increased expression of FN1 protein (PMID 39532264)
- 3-methyladenine inhibits the reaction [[Polystyrenes results in increased abundance of Microplastics] which results in decreased expression of FTH1 protein] (PMID 39532264)
- [Polystyrenes results in increased abundance of Microplastics] which results in decreased expression of FTH1 protein (PMID 39532264)
- 3-methyladenine inhibits the reaction [[Polystyrenes results in increased abundance of Microplastics] which results in decreased expression of FTL protein] (PMID 39532264)
- ferrostatin-1 inhibits the reaction [[Polystyrenes results in increased abundance of Microplastics] which results in decreased expression of FTL protein] (PMID 39532264)
- [Polystyrenes results in increased abundance of Microplastics] which results in decreased expression of FTL protein (PMID 39532264)
- [Microplastics results in increased abundance of Polystyrenes analog] which results in increased expression of GLB1 protein (PMID 39053876)
- [Microplastics results in increased abundance of Polystyrenes] which results in increased activity of GLB1 protein (PMID 38799687)
- [Microplastics results in increased abundance of Polystyrenes] which results in increased expression of GLB1 protein (PMID 39053876)
- [Microplastics results in increased abundance of Polystyrenes] which results in increased expression of GPX1 mRNA (PMID 38799687)
- [Polystyrenes results in increased abundance of Microplastics] which results in increased expression of GPX1 mRNA (PMID 39243830)
- ferrostatin-1 inhibits the reaction [[Polystyrenes results in increased abundance of Microplastics] which results in decreased expression of GPX4 mRNA] (PMID 39532264)
- ferrostatin-1 inhibits the reaction [[Polystyrenes results in increased abundance of Microplastics] which results in decreased expression of GPX4 protein] (PMID 39532264)
- [Polystyrenes results in increased abundance of Microplastics] which results in decreased expression of GPX4 protein (PMID 39532264)
- [Microplastics results in increased abundance of Polystyrenes] which results in increased expression of and results in increased cleavage of GSDMD protein (PMID 39087870)
- [Microplastics results in increased abundance of Polystyrenes] which results in increased expression of GSDMD mRNA (PMID 39087870)
- NLRP3 protein affects the reaction [[Microplastics results in increased abundance of Polystyrenes] which results in increased expression of and results in increased cleavage of GSDMD protein] (PMID 39087870)
- NLRP3 protein affects the reaction [[Microplastics results in increased abundance of Polystyrenes] which results in increased expression of GSDMD mRNA] (PMID 39087870)
- [Polystyrenes results in increased abundance of Microplastics] which results in decreased expression of GTSE1 mRNA (PMID 38100851)
- [Microplastics results in increased abundance of Polystyrenes analog] which results in increased expression of H2AX protein (PMID 39053876)
- [homosalate co-treated with Polystyrenes] results in increased expression of H2BC11 mRNA (PMID 38381479)
- Acetylcysteine inhibits the reaction [Polystyrenes analog results in increased expression of HMOX1 protein] (PMID 37084995)
- [Microplastics results in increased abundance of Polystyrenes] which results in increased expression of HMOX1 mRNA (PMID 38799687)
- ferrostatin-1 inhibits the reaction [[Polystyrenes results in increased abundance of Microplastics] which results in decreased expression of IL10 mRNA] (PMID 39532264)
- [Polystyrenes results in increased abundance of Microplastics] which results in decreased expression of IL10 mRNA (PMID 39532264)
- ferrostatin-1 inhibits the reaction [[Polystyrenes results in increased abundance of Microplastics] which results in decreased expression of IL13 mRNA] (PMID 39532264)
- [Polystyrenes results in increased abundance of Microplastics] which results in decreased expression of IL13 mRNA (PMID 39532264)
- [Microplastics results in increased abundance of Polystyrenes] which results in increased expression of IL18 protein (PMID 39087870)
- NLRP3 protein affects the reaction [[Microplastics results in increased abundance of Polystyrenes] which results in increased expression of IL18 protein] (PMID 39087870)
- [Microplastics results in increased abundance of Polystyrenes] which results in increased expression of IL1A mRNA (PMID 38799687)
- ferrostatin-1 inhibits the reaction [[Polystyrenes results in increased abundance of Microplastics] which results in increased expression of IL1B mRNA] (PMID 39532264)
- [Microplastics results in increased abundance of Polystyrenes analog] which results in increased expression of IL1B protein (PMID 39053876)
- [Microplastics results in increased abundance of Polystyrenes] which results in increased expression of IL1B mRNA (PMID 38799687)
- [Microplastics results in increased abundance of Polystyrenes] which results in increased expression of IL1B protein (PMID 39053876, 39087870)
- NLRP3 protein affects the reaction [[Microplastics results in increased abundance of Polystyrenes] which results in increased expression of IL1B protein] (PMID 39087870)
- [Polystyrenes results in increased abundance of Microplastics] which results in increased expression of IL1B mRNA (PMID 39532264)
- ferrostatin-1 inhibits the reaction [[Polystyrenes results in increased abundance of Microplastics] which results in decreased expression of IL4 mRNA] (PMID 39532264)
- [Polystyrenes results in increased abundance of Microplastics] which results in decreased expression of IL4 mRNA (PMID 39532264)
- [Polystyrenes results in increased abundance of Microplastics] which results in decreased expression of IL4 protein (PMID 39532264)
- ferrostatin-1 inhibits the reaction [[Polystyrenes results in increased abundance of Microplastics] which results in decreased expression of IL6 mRNA] (PMID 39532264)
- [Microplastics results in increased abundance of Polystyrenes] which results in increased expression of IL6 mRNA (PMID 38799687)
- Polystyrenes inhibits the reaction [TNF protein results in increased expression of IL6 protein] (PMID 23274767)
- [Polystyrenes results in increased abundance of Microplastics] which results in decreased expression of IL6 mRNA (PMID 39532264)
- [Polystyrenes results in increased abundance of Microplastics] which results in increased secretion of IL6 protein (PMID 39971085)
- [Polystyrenes results in increased abundance of Particulate Matter] which results in increased expression of IL6 mRNA (PMID 31756791)
- TLR4 protein affects the reaction [[Polystyrenes results in increased abundance of Microplastics] which results in increased secretion of IL6 protein] (PMID 39971085)
- [Polystyrenes results in increased abundance of Microplastics] which results in decreased expression of KIF14 mRNA (PMID 38100851)
- [Polystyrenes results in increased abundance of Microplastics] which results in decreased expression of KIF20A mRNA (PMID 38100851)
- [Microplastics results in increased abundance of Polystyrenes analog] which results in decreased expression of KL protein (PMID 39053876)
- [Microplastics results in increased abundance of Polystyrenes] which results in decreased expression of KL protein (PMID 39053876)
- [Polystyrenes results in increased abundance of Microplastics] which affects the expression of KLHDC7B mRNA (PMID 38100851)
- [homosalate co-treated with Polystyrenes] results in decreased expression of KRT86 mRNA (PMID 38381479)
- [Polystyrenes results in increased abundance of Microplastics] promotes the reaction [sodium arsenite results in increased secretion of LDHA protein] (PMID 38100851)
- [Polystyrenes results in increased abundance of Microplastics] which results in increased lipidation of and results in increased localization of MAP1LC3B protein (PMID 39532264)
- [homosalate co-treated with Polystyrenes] results in decreased expression of MEX3B mRNA (PMID 38381479)
- 3-(2,4-dichloro-5-methoxyphenyl)-2-sulfanyl-4(3H)-quinazolinone inhibits the reaction [Polystyrenes analog results in decreased expression of MFN1 protein] (PMID 37084995)
- Acetylcysteine inhibits the reaction [Polystyrenes analog results in decreased expression of MFN1 protein] (PMID 37084995)
- 3-(2,4-dichloro-5-methoxyphenyl)-2-sulfanyl-4(3H)-quinazolinone inhibits the reaction [Polystyrenes analog results in decreased expression of MFN2 protein] (PMID 37084995)
- Acetylcysteine inhibits the reaction [Polystyrenes analog results in decreased expression of MFN2 protein] (PMID 37084995)
- [Polystyrenes results in increased abundance of Microplastics] promotes the reaction [sodium arsenite results in increased expression of MGST1 mRNA] (PMID 38100851)
- [Polystyrenes results in increased abundance of Particulate Matter] which results in increased expression of MKI67 mRNA (PMID 31756791)
- [[Polystyrenes results in increased abundance of Microplastics] which co-treated with sodium arsenite] results in increased expression of MTMR7 mRNA (PMID 38100851)
